RHEA:87903: Transferases; Transferring phosphorus-containing groups; Phosphotransferases with paired acceptors

Enzyme classification: EC 2.7.9.7, Transferases; Transferring phosphorus-containing groups; Phosphotransferases with paired acceptors
Equation: apigenin + ATP + H2O = apigenin 4'-O-phosphate + AMP + phosphate + 3 H(+)
Participants:
- apigenin [apigenin-7-olate]: CHEBI:58470; formula C15H9O5, charge -1; SMILES O=c1cc(-c2ccc(O)cc2)oc2cc([O-])cc(O)c12
- ATP [ATP(4−)]: CHEBI:30616; formula C10H12N5O13P3, charge -4; SMILES Nc1ncnc2c1ncn2[C@@H]1O[C@H](COP(=O)([O-])OP(=O)([O-])OP(=O)([O-])[O-])[C@@H](O)[C@H]1O
- H2O [water]: CHEBI:15377; formula H2O, charge 0; SMILES O
- apigenin 4'-O-phosphate [apigenin 4'-O-phosphate(4-)]: CHEBI:747505; formula C15H7O8P, charge -4
- AMP [adenosine 5'-monophosphate(2−)]: CHEBI:456215; formula C10H12N5O7P, charge -2; SMILES Nc1ncnc2c1ncn2[C@@H]1O[C@H](COP(=O)([O-])[O-])[C@@H](O)[C@H]1O
- phosphate [hydrogenphosphate]: CHEBI:43474; formula HO4P, charge -2; SMILES O=P([O-])([O-])O
- 3 x H(+) [hydron]: CHEBI:15378; formula H, charge 1; SMILES [H+]
Status: approved, chemically balanced.
Cross-references: MetaCyc RXN-25711
Comment: Published in: Hsu, C., Tsai, H.Y., Chen, S.D., Chang, C.F. and Su, N.W. Molecular insights into a promiscuous dikinase catalyzing monophosphorylation of structurally diverse natural polyphenols. ACS Catalysis 15 (2025) 13179–13191. DOI:10.1021/acscatal.5c03147

Literature: PMID:36084586
